# 5-oxo-2,5-dihydrofuran-2-acetate delta3-delat2-isomerase
KEGG reaction R04260

Equation:
2,5-Dihydro-5-oxofuran-2-acetate <=> 2-Oxo-2,3-dihydrofuran-5-acetate

Compounds:
  2-Oxo-2,3-dihydrofuran-5-acetate (C03586, C6H6O4)
  2,5-Dihydro-5-oxofuran-2-acetate (C04105, C6H6O4)

Substrate-product pairs:
  2-Oxo-2,3-dihydrofuran-5-acetate / 2,5-Dihydro-5-oxofuran-2-acetate (RC01109)

Enzymes:
  muconolactone Delta-isomerase (EC 5.3.3.4)
